Fzd8 (MGI:MGI:108460)
GO-CAM causal activity model. Organism: Mus musculus.

Annotated activities:
- Fzd8 has Wnt receptor activity; input Wnt1 [PMID 15454084]
- Fzd8 has Wnt-protein binding; input Wnt1 [PMID 15454084]
- Fzd8 acts causally upstream of or within positive regulation of protein phosphorylation [PMID 15143170]
- Fzd8 acts causally upstream of or within canonical Wnt signaling pathway [PMID 15143170]
- Fzd8 acts causally upstream of or within angiogenesis [PMID 19129494]
- Fzd8 acts causally upstream of or within positive regulation of JUN kinase activity [PMID 15195140]
- Fzd8 acts causally upstream of or within Wnt signaling pathway [PMID 19129494]
- Fzd8 acts causally upstream of or within T cell differentiation in thymus [PMID 11265645]
- Fzd8 has protein binding; input Rspo3 [PMID 16543246]
- Fzd8 has protein binding; input Ryk [PMID 15454084]
- Fzd8 has protein binding; input Rspo1 [PMID 16543246]